SBML model, repository systemsomicslab/MSLipidMapper: Metabolism of lipids (part 3 of 11)

Organism: Schizosaccharomyces pombe 972h-
Annotated as: Reactome R-SPO-556833, GO:0006629

This event has been computationally inferred from an event that has been demonstrated in another species.The inference is based on the homology mapping from PANTHER. Briefly, reactions for which all involved PhysicalEntities (in input, output and catalyst) have a mapped orthologue/paralogue (for complexes at least 75% of components must have a mapping) are inferred to the other species. High level events are also inferred for these events to allow for easier navigation.More details and caveats of the event inference in Reactome. For details on PANTHER see also: http://www.pantherdb.org/about.jsp

- RvD3, RvD4 [cytosol] [cytosol]: symbol species_9024809; Reactome R-ALL-9024809. Derived from a Reactome DefinedSet. This is a list of alternative entities, any of which can perform the given function
- DPEP1,2 dimers [plasma membrane] [plasma membrane]: symbol species_11067101; Reactome R-SPO-2162149; UniProt O59832; UniProt O14124; Reactome R-HSA-2162149. Derived from a Reactome CandidateSet. A list of entities, one or more of which might perform the given function
- Pi [cytosol] [cytosol]: symbol species_29372; Reactome R-ALL-29372. Derived from a Reactome SimpleEntity. This is a small compound
- ARF1/3:GTP:PI4KB [Golgi membrane] [Golgi membrane]: symbol species_11071242; Reactome R-SPO-1806287; UniProt P36579 arf1; UniProt Q10366 pik1; Reactome R-HSA-1806287. Derived from a Reactome Complex. Here is Reactomes nested structure for this complex: (15996, P36579, Q10366). Reactome uses a nested structure for complexes, which cannot be fully represented in SBML Level 3 Version 1 core This complex/polymer has been computationally inferred (based on PANTHER) from a complex/polymer involved in an event that has been demonstrated in another species.
- ATP [nucleoplasm] [nucleoplasm]: symbol species_29358; Reactome R-ALL-29358. Derived from a Reactome SimpleEntity. This is a small compound
- LysoPtdCho [endoplasmic reticulum membrane] [endoplasmic reticulum membrane]: symbol species_6814253; Reactome R-ALL-6814253. Derived from a Reactome SimpleEntity. This is a small compound
- AT-RvD3, AT-RvD4 [cytosol] [cytosol]: symbol species_9024570; Reactome R-ALL-9024570. Derived from a Reactome DefinedSet. This is a list of alternative entities, any of which can perform the given function
- acyl-CoA [mitochondrial matrix] [mitochondrial matrix]: symbol species_1524038; Reactome R-ALL-1524038. Derived from a Reactome SimpleEntity. This is a small compound
- HXOL [cytosol] [cytosol]: symbol species_8848577; Reactome R-ALL-8848577. Derived from a Reactome SimpleEntity. This is a small compound
- Pristanal [peroxisomal matrix] [peroxisomal matrix]: symbol species_389636; Reactome R-ALL-389636. Derived from a Reactome SimpleEntity. This is a small compound
- AMPK heterotrimer (active) [cytosol] [cytosol]: symbol species_11066312; Reactome R-SPO-200408; UniProt O74536 ssp2; UniProt Q10343 cbs2; UniProt P78789 amk2; Reactome R-HSA-200408. Derived from a Reactome Complex. Here is Reactomes nested structure for this complex: (O74536, Q10343, P78789). Reactome uses a nested structure for complexes, which cannot be fully represented in SBML Level 3 Version 1 core This complex/polymer has been computationally inferred (based on PANTHER) from a complex/polymer involved in an event that has been demonstrated in another species.
- PETA [mitochondrial matrix] [mitochondrial matrix]: symbol species_5696414; Reactome R-ALL-5696414. Derived from a Reactome SimpleEntity. This is a small compound
- ACLY tetramer:ETC-1002-CoA [cytosol] [cytosol]: symbol species_11084172; Reactome R-SPO-9734534; UniProt Q9P7W3; Reactome R-HSA-9734534. Derived from a Reactome Complex. Here is Reactomes nested structure for this complex: (4xQ9P7W3, 8321). Reactome uses a nested structure for complexes, which cannot be fully represented in SBML Level 3 Version 1 core This complex/polymer has been computationally inferred (based on PANTHER) from a complex/polymer involved in an event that has been demonstrated in another species.
- GPD1/GPD1L homodimer [cytosol] [cytosol]: symbol species_11063076; Reactome R-SPO-1500610; UniProt P21696 gpd1; UniProt Q09845 gpd2; Reactome R-HSA-1500610. Derived from a Reactome DefinedSet. This is a list of alternative entities, any of which can perform the given function
- PLA2G [mitochondrial inner membrane] [mitochondrial inner membrane]: symbol species_11070739; Reactome R-SPO-3215272; UniProt Q9Y7N6 plb5; UniProt P0CU03; UniProt P0CU02 plb4; UniProt Q9UTH5 plb2; UniProt O13857 plb3; UniProt P78854 plb1; Reactome R-HSA-3215272. Derived from a Reactome CandidateSet. A list of entities, one or more of which might perform the given function
- 4,4DMCHtOL [endoplasmic reticulum membrane] [endoplasmic reticulum membrane]: symbol species_194644; Reactome R-ALL-194644. Derived from a Reactome SimpleEntity. This is a small compound
- CMP [mitochondrial matrix] [mitochondrial matrix]: symbol species_1524067; Reactome R-ALL-1524067. Derived from a Reactome SimpleEntity. This is a small compound
- PCYT2 dimer [endoplasmic reticulum membrane] [endoplasmic reticulum membrane]: symbol species_11070931; Reactome R-SPO-1500642; UniProt Q9UTI6; Reactome R-HSA-1500642. Derived from a Reactome Complex. Here is Reactomes nested structure for this complex: (2xQ9UTI6). Reactome uses a nested structure for complexes, which cannot be fully represented in SBML Level 3 Version 1 core This complex/polymer has been computationally inferred (based on PANTHER) from a complex/polymer involved in an event that has been demonstrated in another species.
- Btn-ACACA:2Mn2+ polymer [cytosol] [cytosol]: symbol species_11063004; Reactome R-SPO-8876883; UniProt P78820 cut6; Reactome R-HSA-8876883. Derived from a Reactome Polymer. Molecules that consist of an indeterminate number of repeated units. Includes complexes whose stoichiometry is variable or unknown. The repeated unit(s) is(are) identified in the repeatedUnit slot This complex/polymer has been computationally inferred (based on PANTHER) from a complex/polymer involved in an event that has been demonstrated in another species.
- SPHK2:SPHK2 inhibitors [cytosol] [cytosol]: symbol species_11084014; Reactome R-SPO-9695910; UniProt O94624 tim54; UniProt O14159 lcb4; Reactome R-HSA-9695910. Derived from a Reactome Complex. Here is Reactomes nested structure for this complex: (6625, 6624, O94624, 10641, 10219, O14159). Reactome uses a nested structure for complexes, which cannot be fully represented in SBML Level 3 Version 1 core This complex/polymer has been computationally inferred (based on PANTHER) from a complex/polymer involved in an event that has been demonstrated in another species.
- HMG CoA [mitochondrial matrix] [mitochondrial matrix]: symbol species_73917; Reactome R-ALL-73917. Derived from a Reactome SimpleEntity. This is a small compound
- TEST [cytosol] [cytosol]: symbol species_193057; Reactome R-ALL-193057. Derived from a Reactome SimpleEntity. This is a small compound
- PI4P [endoplasmic reticulum membrane] [endoplasmic reticulum membrane]: symbol species_1806234; Reactome R-ALL-1806234. Derived from a Reactome SimpleEntity. This is a small compound
- 1-acyl LPA [plasma membrane] [plasma membrane]: symbol species_1602447; Reactome R-ALL-1602447. Derived from a Reactome SimpleEntity. This is a small compound
- DHCE [endoplasmic reticulum membrane] [endoplasmic reticulum membrane]: symbol species_428126; Reactome R-ALL-428126. Derived from a Reactome SimpleEntity. This is a small compound
- PALM [cytosol] [cytosol]: symbol species_3632881; Reactome R-ALL-3632881. Derived from a Reactome SimpleEntity. This is a small compound
- AT-(N)PD1 [cytosol] [cytosol]: symbol species_9024879; Reactome R-ALL-9024879. Derived from a Reactome SimpleEntity. This is a small compound
- active STS dimer [endoplasmic reticulum membrane] [endoplasmic reticulum membrane]: symbol species_11070985; Reactome R-SPO-1606803; UniProt Q9C0V7; Reactome R-HSA-1606803. Derived from a Reactome Complex. Here is Reactomes nested structure for this complex: (2xQ9C0V7, 29108). Reactome uses a nested structure for complexes, which cannot be fully represented in SBML Level 3 Version 1 core This complex/polymer has been computationally inferred (based on PANTHER) from a complex/polymer involved in an event that has been demonstrated in another species.
- DAG [Golgi membrane] [Golgi membrane]: symbol species_1524057; Reactome R-ALL-1524057. Derived from a Reactome SimpleEntity. This is a small compound
- lsb6 [cytosol] [cytosol]: symbol species_11071174; UniProt Q9UT42 lsb6; Reactome R-SPO-1604617; Reactome R-HSA-1604617; Reactome R-HSA-1806167. Derived from a Reactome EntityWithAccessionedSequence. This is a protein
- HACL1 tetramer [peroxisomal matrix] [peroxisomal matrix]: symbol species_11067779; Reactome R-SPO-389616; UniProt Q9Y7M1 hac1; Reactome R-HSA-389616. Derived from a Reactome Complex. Here is Reactomes nested structure for this complex: (4x58937, 4x18420, 4xQ9Y7M1). Reactome uses a nested structure for complexes, which cannot be fully represented in SBML Level 3 Version 1 core This complex/polymer has been computationally inferred (based on PANTHER) from a complex/polymer involved in an event that has been demonstrated in another species.
- OCRL [cytosol] [cytosol]: symbol species_11071211; UniProt O14306; Reactome R-SPO-1806196; Reactome R-HSA-1806196; Reactome R-HSA-1806215. Derived from a Reactome EntityWithAccessionedSequence. This is a protein
- PEMT [endoplasmic reticulum membrane] [endoplasmic reticulum membrane]: symbol species_11070911; UniProt O74827 cho1; Reactome R-SPO-1498767; Reactome R-HSA-1498767. Derived from a Reactome EntityWithAccessionedSequence. This is a protein
- PC [Golgi membrane] [Golgi membrane]: symbol species_429785; Reactome R-ALL-429785. Derived from a Reactome SimpleEntity. This is a small compound
- ABHD4 [endoplasmic reticulum membrane] [endoplasmic reticulum membrane]: symbol species_11076602; UniProt O14249; Reactome R-SPO-5694582; Reactome R-HSA-5694582. Derived from a Reactome EntityWithAccessionedSequence. This is a protein
- 25OH-CHOL [Golgi membrane] [Golgi membrane]: symbol species_8868393; Reactome R-ALL-8868393. Derived from a Reactome SimpleEntity. This is a small compound
- PLA2(1) [cytosol] [cytosol]: symbol species_11070630; Reactome R-SPO-1500634; UniProt Q9Y7N6 plb5; UniProt P0CU03; UniProt P0CU02 plb4; UniProt Q9UTH5 plb2; UniProt O13857 plb3; UniProt P78854 plb1; Reactome R-HSA-1500634. Derived from a Reactome DefinedSet. This is a list of alternative entities, any of which can perform the given function
- TAG [cytosol] [cytosol]: symbol species_549167; Reactome R-ALL-549167. Derived from a Reactome SimpleEntity. This is a small compound
- LacCer [lysosomal lumen] [lysosomal lumen]: symbol species_1605601; Reactome R-ALL-1605601. Derived from a Reactome SimpleEntity. This is a small compound
- DAG [endoplasmic reticulum membrane] [endoplasmic reticulum membrane]: symbol species_1500596; Reactome R-ALL-1500596. Derived from a Reactome SimpleEntity. This is a small compound
- MePeOH [cytosol] [cytosol]: symbol species_196066; Reactome R-ALL-196066. Derived from a Reactome SimpleEntity. This is a small compound
- AdoHcy [cytosol] [cytosol]: symbol species_71285; Reactome R-ALL-71285. Derived from a Reactome SimpleEntity. This is a small compound
- ARACOH [endoplasmic reticulum lumen] [endoplasmic reticulum lumen]: symbol species_5696426; Reactome R-ALL-5696426. Derived from a Reactome SimpleEntity. This is a small compound
- 1-acyl LPC [endoplasmic reticulum membrane] [endoplasmic reticulum membrane]: symbol species_1524028; Reactome R-ALL-1524028. Derived from a Reactome SimpleEntity. This is a small compound
- ENPP7 [plasma membrane] [plasma membrane]: symbol species_11071131; UniProt O94323; Reactome R-SPO-1631583; Reactome R-HSA-1631583. Derived from a Reactome EntityWithAccessionedSequence. This is a protein
- 1,2-daG3P [cytosol] [cytosol]: symbol species_76108; Reactome R-ALL-76108. Derived from a Reactome SimpleEntity. This is a small compound
- OSBPL5,8,10 [cytosol] [cytosol]: symbol species_11081145; Reactome R-SPO-8867857; UniProt O74178 kes1; UniProt O94512 obp1; UniProt Q9UUA1; UniProt O43021; Reactome R-HSA-8867857. Derived from a Reactome DefinedSet. This is a list of alternative entities, any of which can perform the given function
- DHAP [mitochondrial matrix] [mitochondrial matrix]: symbol species_188451; Reactome R-ALL-188451. Derived from a Reactome SimpleEntity. This is a small compound
- PI5P [endoplasmic reticulum membrane] [endoplasmic reticulum membrane]: symbol species_422529; Reactome R-ALL-422529. Derived from a Reactome SimpleEntity. This is a small compound
- MTMR2 [cytosol] [cytosol]: symbol species_11071186; UniProt O13819; Reactome R-SPO-1604662; Reactome R-HSA-1604662. Derived from a Reactome EntityWithAccessionedSequence. This is a protein
- 18(R)-RvE1 [cytosol] [cytosol]: symbol species_9023712; Reactome R-ALL-9023712. Derived from a Reactome SimpleEntity. This is a small compound
- 1-acyl LPE [endoplasmic reticulum membrane] [endoplasmic reticulum membrane]: symbol species_1498738; Reactome R-ALL-1498738. Derived from a Reactome SimpleEntity. This is a small compound
- G3P [cytosol] [cytosol]: symbol species_76114; Reactome R-ALL-76114. Derived from a Reactome SimpleEntity. This is a small compound
- NBPs [cytosol] [cytosol]: symbol species_9717840; Reactome R-ALL-9717840. Derived from a Reactome DefinedSet. This is a list of alternative entities, any of which can perform the given function
- O2 [peroxisomal matrix] [peroxisomal matrix]: symbol species_113535; Reactome R-ALL-113535. Derived from a Reactome SimpleEntity. This is a small compound
- 4CHOL7a,12aDONE [endoplasmic reticulum membrane] [endoplasmic reticulum membrane]: symbol species_192195; Reactome R-ALL-192195. Derived from a Reactome SimpleEntity. This is a small compound
- 5beta-cholestan-3alpha,7alpha,12alpha-triol [cytosol] [cytosol]: symbol species_192087; Reactome R-ALL-192087. Derived from a Reactome SimpleEntity. This is a small compound
- Fe(2+)Cb5 [cytosol] [cytosol]: symbol species_4085415; Reactome R-ALL-4085415. Derived from a Reactome SimpleEntity. This is a small compound
- 3-ketosphingoid [endoplasmic reticulum membrane] [endoplasmic reticulum membrane]: symbol species_9841798; Reactome R-ALL-9841798. Derived from a Reactome SimpleEntity. This is a small compound
- arv1 [endoplasmic reticulum membrane] [endoplasmic reticulum membrane]: symbol species_11074079; UniProt Q9HDX5 arv1; Reactome R-SPO-5216144; Reactome R-HSA-5216144. Derived from a Reactome EntityWithAccessionedSequence. This is a protein
- ned1 [endoplasmic reticulum membrane] [endoplasmic reticulum membrane]: symbol species_11063088; UniProt Q9UUJ6 ned1; Reactome R-SPO-549157; Reactome R-HSA-549157; Reactome R-HSA-549151. Derived from a Reactome EntityWithAccessionedSequence. This is a protein
- NADPH [cytosol] [cytosol]: symbol species_29364; Reactome R-ALL-29364. Derived from a Reactome SimpleEntity. This is a small compound
- CHOL [endoplasmic reticulum membrane] [endoplasmic reticulum membrane]: symbol species_193384; Reactome R-ALL-193384. Derived from a Reactome SimpleEntity. This is a small compound
- CTP [cytosol] [cytosol]: symbol species_110614; Reactome R-ALL-110614. Derived from a Reactome SimpleEntity. This is a small compound
- steroid [endoplasmic reticulum lumen] [endoplasmic reticulum lumen]: symbol species_9841230; Reactome R-ALL-9841230. Derived from a Reactome SimpleEntity. This is a small compound
- dga1 [endoplasmic reticulum membrane] [endoplasmic reticulum membrane]: symbol species_11069409; UniProt O74850 dga1; Reactome R-SPO-549188; Reactome R-HSA-549188; Reactome R-HSA-1500588. Derived from a Reactome EntityWithAccessionedSequence. This is a protein
- RvD1, RvD2 [cytosol] [cytosol]: symbol species_9024759; Reactome R-ALL-9024759. Derived from a Reactome DefinedSet. This is a list of alternative entities, any of which can perform the given function
- NSDHL [endoplasmic reticulum membrane] [endoplasmic reticulum membrane]: symbol species_11065767; UniProt O43050 erg26; Reactome R-SPO-194707; Reactome R-HSA-194707. Derived from a Reactome EntityWithAccessionedSequence. This is a protein
- PG [endoplasmic reticulum membrane] [endoplasmic reticulum membrane]: symbol species_1483256; Reactome R-ALL-1483256. Derived from a Reactome SimpleEntity. This is a small compound
- CORT [cytosol] [cytosol]: symbol species_193977; Reactome R-ALL-193977. Derived from a Reactome SimpleEntity. This is a small compound
- PS [plasma membrane] [plasma membrane]: symbol species_33625; Reactome R-ALL-33625. Derived from a Reactome SimpleEntity. This is a small compound
- HAO2 tetramer [peroxisomal matrix] [peroxisomal matrix]: symbol species_11077287; Reactome R-SPO-6787808; UniProt Q9HDX2; Reactome R-HSA-6787808. Derived from a Reactome Complex. Here is Reactomes nested structure for this complex: (4xQ9HDX2). Reactome uses a nested structure for complexes, which cannot be fully represented in SBML Level 3 Version 1 core This complex/polymer has been computationally inferred (based on PANTHER) from a complex/polymer involved in an event that has been demonstrated in another species.
- SACM1L [Golgi membrane] [Golgi membrane]: symbol species_11071285; UniProt O60162; Reactome R-SPO-1806242; Reactome R-HSA-1806242. Derived from a Reactome EntityWithAccessionedSequence. This is a protein
- CHK dimer [cytosol] [cytosol]: symbol species_11070869; Reactome R-SPO-1524078; UniProt Q10276; Reactome R-HSA-1524078; Reactome R-HSA-1500619. Derived from a Reactome DefinedSet. This is a list of alternative entities, any of which can perform the given function
- KDSR [endoplasmic reticulum membrane] [endoplasmic reticulum membrane]: symbol species_11068279; UniProt Q9Y7P2; Reactome R-SPO-428134; Reactome R-HSA-428134. Derived from a Reactome EntityWithAccessionedSequence. This is a protein
- pik1 [cytosol] [cytosol]: symbol species_11071308; UniProt Q10366 pik1; Reactome R-SPO-1604615; Reactome R-HSA-1604615. Derived from a Reactome EntityWithAccessionedSequence. This is a protein
- PC [endoplasmic reticulum membrane] [endoplasmic reticulum membrane]: symbol species_426925; Reactome R-ALL-426925. Derived from a Reactome SimpleEntity. This is a small compound
- LTB4 [cytosol] [cytosol]: symbol species_266056; Reactome R-ALL-266056. Derived from a Reactome SimpleEntity. This is a small compound
- 2-acyl LPI [endoplasmic reticulum membrane] [endoplasmic reticulum membrane]: symbol species_1498737; Reactome R-ALL-1498737. Derived from a Reactome SimpleEntity. This is a small compound
- acyl group [endoplasmic reticulum membrane] [endoplasmic reticulum membrane]: symbol species_5694567; Reactome R-ALL-5694567. Derived from a Reactome SimpleEntity. This is a small compound
- PALM-PALM [cytosol] [cytosol]: symbol species_8848499; Reactome R-ALL-8848499. Derived from a Reactome SimpleEntity. This is a small compound
- Ins [cytosol] [cytosol]: symbol species_426910; Reactome R-ALL-426910. Derived from a Reactome SimpleEntity. This is a small compound
- PI(3,4)P2 [Golgi membrane] [Golgi membrane]: symbol species_1806230; Reactome R-ALL-1806230. Derived from a Reactome SimpleEntity. This is a small compound
- IPPP [cytosol] [cytosol]: symbol species_191362; Reactome R-ALL-191362. Derived from a Reactome SimpleEntity. This is a small compound
- H2O [cytosol] [cytosol]: symbol species_29356; Reactome R-ALL-29356. Derived from a Reactome SimpleEntity. This is a small compound
- crd1 [mitochondrial inner membrane] [mitochondrial inner membrane]: symbol species_11070580; UniProt O13899 crd1; Reactome R-SPO-1498760; Reactome R-HSA-1498760. Derived from a Reactome EntityWithAccessionedSequence. This is a protein
- EST17b [mitochondrial matrix] [mitochondrial matrix]: symbol species_5696835; Reactome R-ALL-5696835. Derived from a Reactome SimpleEntity. This is a small compound
- 5beta-cholestan-3alpha,7alpha,24(S)-triol [cytosol] [cytosol]: symbol species_213285; Reactome R-ALL-213285. Derived from a Reactome SimpleEntity. This is a small compound
- LPA,PA [mitochondrial intermembrane space] [mitochondrial intermembrane space]: symbol species_5696037; Reactome R-ALL-5696037. Derived from a Reactome DefinedSet. This is a list of alternative entities, any of which can perform the given function
- GPETA [cytosol] [cytosol]: symbol species_1524023; Reactome R-ALL-1524023. Derived from a Reactome SimpleEntity. This is a small compound
- FITM1:TAGs [endoplasmic reticulum membrane] [endoplasmic reticulum membrane]: symbol species_11085864; Reactome R-SPO-9942191; UniProt Q9HGM4 fit1; Reactome R-HSA-9942191. Derived from a Reactome Complex. Here is Reactomes nested structure for this complex: (Q9HGM4, 17855). Reactome uses a nested structure for complexes, which cannot be fully represented in SBML Level 3 Version 1 core This complex/polymer has been computationally inferred (based on PANTHER) from a complex/polymer involved in an event that has been demonstrated in another species.
- CTP [mitochondrial matrix] [mitochondrial matrix]: symbol species_110577; Reactome R-ALL-110577. Derived from a Reactome SimpleEntity. This is a small compound
- EST17b [cytosol] [cytosol]: symbol species_193132; Reactome R-ALL-193132. Derived from a Reactome SimpleEntity. This is a small compound
- wos2 [cytosol] [cytosol]: symbol species_11067078; UniProt Q11118 wos2; Reactome R-SPO-265269; Reactome R-HSA-265269; Reactome R-HSA-8864254. Derived from a Reactome EntityWithAccessionedSequence. This is a protein
- NADPH [nuclear envelope] [nuclear envelope]: symbol species_194725; Reactome R-ALL-194725. Derived from a Reactome SimpleEntity. This is a small compound
- AGPAT [endoplasmic reticulum membrane] [endoplasmic reticulum membrane]: symbol species_11063049; Reactome R-SPO-1500583; UniProt Q9US20; UniProt O94361; Reactome R-HSA-1500583. Derived from a Reactome DefinedSet. This is a list of alternative entities, any of which can perform the given function
- 2-MAG [endoplasmic reticulum membrane] [endoplasmic reticulum membrane]: symbol species_1498728; Reactome R-ALL-1498728. Derived from a Reactome SimpleEntity. This is a small compound
- Gly [extracellular region] [extracellular region]: symbol species_266029; Reactome R-ALL-266029. Derived from a Reactome SimpleEntity. This is a small compound
- PI4P [early endosome membrane] [early endosome membrane]: symbol species_1806180; Reactome R-ALL-1806180. Derived from a Reactome SimpleEntity. This is a small compound
- dh4MZYMOL [endoplasmic reticulum membrane] [endoplasmic reticulum membrane]: symbol species_194667; Reactome R-ALL-194667. Derived from a Reactome SimpleEntity. This is a small compound
- phospho-NDUFAB1 [mitochondrial inner membrane] [mitochondrial inner membrane]: symbol species_11077974; UniProt Q10217; Reactome R-SPO-163925; Reactome R-HSA-163925. Derived from a Reactome EntityWithAccessionedSequence. This is a protein
- H+ [lysosomal lumen] [lysosomal lumen]: symbol species_428040; Reactome R-ALL-428040. Derived from a Reactome SimpleEntity. This is a small compound
- PI(4,5)P2, PI(3,4)P2, PI(3,4,5)P3 [early endosome membrane] [early endosome membrane]: symbol species_8849959; Reactome R-ALL-8849959. Derived from a Reactome DefinedSet. This is a list of alternative entities, any of which can perform the given function
- Mal-CoA [cytosol] [cytosol]: symbol species_29508; Reactome R-ALL-29508. Derived from a Reactome SimpleEntity. This is a small compound
- CH3CHO [mitochondrial matrix] [mitochondrial matrix]: symbol species_113532; Reactome R-ALL-113532. Derived from a Reactome SimpleEntity. This is a small compound
- HSD11B2 [endoplasmic reticulum membrane] [endoplasmic reticulum membrane]: symbol species_11065746; UniProt Q9URV8; Reactome R-SPO-5693383; Reactome R-HSA-5693383; Reactome R-HSA-5693385. Derived from a Reactome EntityWithAccessionedSequence. This is a protein
- FOR-CoA [peroxisomal matrix] [peroxisomal matrix]: symbol species_389578; Reactome R-ALL-389578. Derived from a Reactome SimpleEntity. This is a small compound
- Homologues of PLA2G4C [endoplasmic reticulum membrane] [endoplasmic reticulum membrane]: symbol species_11070572; Reactome R-SPO-1498799-7; UniProt Q9Y7N6 plb5; UniProt P0CU03; UniProt P0CU02 plb4; UniProt Q9UTH5 plb2; UniProt O13857 plb3; UniProt P78854 plb1; Reactome R-HSA-1498799. Derived from a Reactome DefinedSet. This is a list of alternative entities, any of which can perform the given function
- PG [mitochondrial inner membrane] [mitochondrial inner membrane]: symbol species_1524042; Reactome R-ALL-1524042. Derived from a Reactome SimpleEntity. This is a small compound
- PLA2(4) [cytosol] [cytosol]: symbol species_11070777; Reactome R-SPO-1524135; UniProt Q9Y7N6 plb5; UniProt P0CU03; UniProt P0CU02 plb4; UniProt Q9UTH5 plb2; UniProt O13857 plb3; UniProt P78854 plb1; Reactome R-HSA-1524135. Derived from a Reactome DefinedSet. This is a list of alternative entities, any of which can perform the given function
- NAPE [endoplasmic reticulum membrane] [endoplasmic reticulum membrane]: symbol species_5694568; Reactome R-ALL-5694568. Derived from a Reactome SimpleEntity. This is a small compound
- MTM1,MTMR1,MTMR3,MTMR6,MTMR14,SYNJ1,SYNJ2 [cytosol] [cytosol]: symbol species_11071267; Reactome R-SPO-1806223; UniProt O13819; UniProt Q9USQ6 syj2; UniProt O43001 syj1; Reactome R-HSA-1806223. Derived from a Reactome DefinedSet. This is a list of alternative entities, any of which can perform the given function
- PALM-CoA [cytosol] [cytosol]: symbol species_200993; Reactome R-ALL-200993. Derived from a Reactome SimpleEntity. This is a small compound
- CDS1:Mg2+ [endoplasmic reticulum membrane] [endoplasmic reticulum membrane]: symbol species_11070898; Reactome R-SPO-1500651; UniProt Q9P381; Reactome R-HSA-1500651. Derived from a Reactome Complex. Here is Reactomes nested structure for this complex: (18420, Q9P381). Reactome uses a nested structure for complexes, which cannot be fully represented in SBML Level 3 Version 1 core This complex/polymer has been computationally inferred (based on PANTHER) from a complex/polymer involved in an event that has been demonstrated in another species.
- ATP [cytosol] [cytosol]: symbol species_113592; Reactome R-ALL-113592. Derived from a Reactome SimpleEntity. This is a small compound
- bile salts and acids [cytosol] [cytosol]: symbol species_194156; Reactome R-ALL-194156. Derived from a Reactome DefinedSet. This is a list of alternative entities, any of which can perform the given function
- 18(S)-RvE1 [cytosol] [cytosol]: symbol species_9022660; Reactome R-ALL-9022660. Derived from a Reactome SimpleEntity. This is a small compound
- CERA [lysosomal lumen] [lysosomal lumen]: symbol species_1605673; Reactome R-ALL-1605673. Derived from a Reactome SimpleEntity. This is a small compound
- BDH1 tetramer [mitochondrial matrix] [mitochondrial matrix]: symbol species_11062328; Reactome R-SPO-74280; UniProt Q9URV8; Reactome R-HSA-74280. Derived from a Reactome Complex. Here is Reactomes nested structure for this complex: (4xQ9URV8). Reactome uses a nested structure for complexes, which cannot be fully represented in SBML Level 3 Version 1 core This complex/polymer has been computationally inferred (based on PANTHER) from a complex/polymer involved in an event that has been demonstrated in another species.
- OSBPs [cytosol] [cytosol]: symbol species_11081118; Reactome R-SPO-8868084; UniProt O74178 kes1; UniProt O94512 obp1; UniProt O13944 osh3; UniProt Q9UUA1; UniProt O43021; UniProt O14340; Reactome R-HSA-8868084. Derived from a Reactome DefinedSet. This is a list of alternative entities, any of which can perform the given function
- MTMR2:SBF1 [endoplasmic reticulum membrane] [endoplasmic reticulum membrane]: symbol species_11080081; Reactome R-SPO-6809761; UniProt O13819; Reactome R-HSA-6809761. Derived from a Reactome Complex. Here is Reactomes nested structure for this complex: (2xO13819). Reactome uses a nested structure for complexes, which cannot be fully represented in SBML Level 3 Version 1 core This complex/polymer has been computationally inferred (based on PANTHER) from a complex/polymer involved in an event that has been demonstrated in another species.
- LAN [endoplasmic reticulum membrane] [endoplasmic reticulum membrane]: symbol species_194634; Reactome R-ALL-194634. Derived from a Reactome SimpleEntity. This is a small compound
- active ARSA:Ca2+ [endoplasmic reticulum lumen] [endoplasmic reticulum lumen]: symbol species_11071011; Reactome R-SPO-1614355; UniProt Q9C0V7; Reactome R-HSA-1614355. Derived from a Reactome Complex. Here is Reactomes nested structure for this complex: (2xQ9C0V7, 29108). Reactome uses a nested structure for complexes, which cannot be fully represented in SBML Level 3 Version 1 core This complex/polymer has been computationally inferred (based on PANTHER) from a complex/polymer involved in an event that has been demonstrated in another species.
- MTM1,MTMR2,MTMR4,MTMR7 [cytosol] [cytosol]: symbol species_11071190; Reactome R-SPO-1806231; UniProt O13819; Reactome R-HSA-1806231; Reactome R-HSA-1806263. Derived from a Reactome DefinedSet. This is a list of alternative entities, any of which can perform the given function